cafestol
Mus musculus, Comparative Toxicogenomics Database, MeSH C053400

Cafestol results in decreased activity of protein:
- Cyp2e1 (PMID 17590492)

Interactions in context:
- [cafestol co-treated with kahweol palmitate] results in increased expression of GSTA1 protein (PMID 11309284)
- [cafestol co-treated with kahweol palmitate] results in increased expression of GSTA2 protein (PMID 11309284)
- [cafestol co-treated with kahweol palmitate] results in increased expression of GSTA3 protein (PMID 11309284)
- [cafestol co-treated with kahweol palmitate] results in increased expression of GSTA4 protein (PMID 11309284)
- [cafestol co-treated with kahweol palmitate] results in increased expression of GSTM1 protein (PMID 11309284)
- [cafestol co-treated with kahweol palmitate] results in increased expression of GSTM5 protein (PMID 11309284)
- [cafestol co-treated with kahweol palmitate] affects the activity of NFE2L2 protein (PMID 11309284)
- NFE2L2 protein affects the reaction [[cafestol co-treated with kahweol] results in decreased susceptibility to Acrolein] (PMID 18028974)
- NFE2L2 protein promotes the reaction [[cafestol co-treated with kahweol] results in increased expression of NQO1 mRNA] (PMID 18028974)
- [cafestol co-treated with kahweol palmitate] results in increased expression of NQO1 protein (PMID 11309284)
- [cafestol co-treated with kahweol] results in increased expression of NQO1 mRNA (PMID 18028974)
- [cafestol co-treated with kahweol] results in increased expression of NQO1 protein (PMID 18028974)
